Curated chemical-gene interactions, Comparative Toxicogenomics Database (part 12 of 14)
Organism: Mus musculus

- [Methylmercury Compounds promotes the reaction [[the compound co-treated with Dexamethasone co-treated with INS protein] results in increased fat cell differentiation]] which results in increased expression of FABP4 mRNA, in 3T3-L1 Cells (PMID 36708982)
- [Methylmercury Compounds promotes the reaction [[the compound co-treated with Dexamethasone co-treated with INS protein] results in increased fat cell differentiation]] which results in increased expression of FABP4 protein, in 3T3-L1 Cells (PMID 36708982)
- [Methylmercury Compounds promotes the reaction [[the compound co-treated with Dexamethasone co-treated with INS protein] results in increased fat cell differentiation]] which results in increased expression of FASN mRNA, in 3T3-L1 Cells (PMID 36708982)
- [Methylmercury Compounds promotes the reaction [[the compound co-treated with Dexamethasone co-treated with INS protein] results in increased fat cell differentiation]] which results in increased expression of MAP1LC3B mRNA, in 3T3-L1 Cells (PMID 36708982)
- [Methylmercury Compounds promotes the reaction [[the compound co-treated with Dexamethasone co-treated with INS protein] results in increased fat cell differentiation]] which results in increased expression of PPARG mRNA, in 3T3-L1 Cells (PMID 36708982)
- [Methylmercury Compounds promotes the reaction [[the compound co-treated with Dexamethasone co-treated with INS protein] results in increased fat cell differentiation]] which results in increased expression of PPARG protein, in 3T3-L1 Cells (PMID 36708982)
- [Methylmercury Compounds promotes the reaction [[the compound co-treated with Dexamethasone co-treated with INS protein] results in increased fat cell differentiation]] which results in increased expression of SCD1 mRNA, in 3T3-L1 Cells (PMID 36708982)
- [Methylmercury Compounds promotes the reaction [[the compound co-treated with Dexamethasone co-treated with INS protein] results in increased fat cell differentiation]] which results in increased expression of SQSTM1 mRNA, in 3T3-L1 Cells (PMID 36708982)
- [Methylmercury Compounds promotes the reaction [[the compound co-treated with Dexamethasone co-treated with INS protein] results in increased fat cell differentiation]] which results in increased expression of SQSTM1 protein, in 3T3-L1 Cells (PMID 36708982)
- MIR155 inhibits the reaction [[2-ethylhexyldiphenylphosphate co-treated with Dexamethasone co-treated with the compound co-treated with INS1 protein] results in increased fat cell differentiation], in 3T3-L1 Cells (PMID 36764644)
- MIR155 inhibits the reaction [[[2-ethylhexyldiphenylphosphate co-treated with Dexamethasone co-treated with the compound co-treated with INS1 protein] results in increased fat cell differentiation] which results in increased lipid droplet formation], in 3T3-L1 Cells (PMID 36764644)
- [mono-(2-ethylhexyl)phthalate co-treated with Dexamethasone co-treated with the compound co-treated with INS1 protein] results in increased fat cell differentiation, in Mesenchymal Stem Cells, Cells, Cultured (PMID 28921615)
- N-(2-chloro-4-pyridyl)-N'-phenylurea inhibits the reaction [[Dexamethasone co-treated with the compound co-treated with INS protein] results in increased fat cell differentiation], in Skull, Bone Marrow, Stromal Cells, Cell Line (PMID 32473317)
- [N-phenylmaleimide analog co-treated with the compound co-treated with Dexamethasone co-treated with INS1 protein] results in increased fat cell differentiation, in 3T3-L1 Cells (PMID 27507602)
- [N-phenylmaleimide co-treated with the compound co-treated with Dexamethasone co-treated with INS1 protein] results in increased fat cell differentiation, in 3T3-L1 Cells (PMID 27507602)
- perfluorobutanesulfonic acid promotes the reaction [Rosiglitazone promotes the reaction [[the compound co-treated with INS1 protein co-treated with Dexamethasone] results in increased fat cell differentiation]], in 3T3-L1 Cells (PMID 34800597)
- perfluorobutyric acid affects the reaction [Rosiglitazone promotes the reaction [[the compound co-treated with INS1 protein co-treated with Dexamethasone] results in increased fat cell differentiation]], in 3T3-L1 Cells (PMID 34800597)
- perfluorodecanoic acid promotes the reaction [Rosiglitazone promotes the reaction [[the compound co-treated with INS1 protein co-treated with Dexamethasone] results in increased fat cell differentiation]], in 3T3-L1 Cells (PMID 34800597)
- perfluorohexanesulfonic acid promotes the reaction [[the compound co-treated with INS1 protein co-treated with Dexamethasone] results in increased fat cell differentiation], in 3T3-L1 Cells (PMID 34800597)
- perfluorohexanesulfonic acid promotes the reaction [Rosiglitazone promotes the reaction [[the compound co-treated with INS1 protein co-treated with Dexamethasone] results in increased fat cell differentiation]], in 3T3-L1 Cells (PMID 34800597)
- perfluorohexanoic acid promotes the reaction [Rosiglitazone promotes the reaction [[the compound co-treated with INS1 protein co-treated with Dexamethasone] results in increased fat cell differentiation]], in 3T3-L1 Cells (PMID 34800597)
- perfluoro-n-heptanoic acid promotes the reaction [Rosiglitazone promotes the reaction [[the compound co-treated with INS1 protein co-treated with Dexamethasone] results in increased fat cell differentiation]], in 3T3-L1 Cells (PMID 34800597)
- perfluoro-n-nonanoic acid promotes the reaction [Rosiglitazone promotes the reaction [[the compound co-treated with INS1 protein co-treated with Dexamethasone] results in increased fat cell differentiation]], in 3T3-L1 Cells (PMID 34800597)
- perfluorooctane sulfonic acid inhibits the reaction [[the compound co-treated with INS1 protein co-treated with Dexamethasone] results in increased fat cell differentiation], in 3T3-L1 Cells (PMID 34800597)
- perfluorooctane sulfonic acid promotes the reaction [Rosiglitazone promotes the reaction [[the compound co-treated with INS1 protein co-treated with Dexamethasone] results in increased fat cell differentiation]], in 3T3-L1 Cells (PMID 34800597)
- perfluorooctanoic acid promotes the reaction [Rosiglitazone promotes the reaction [[the compound co-treated with INS1 protein co-treated with Dexamethasone] results in increased fat cell differentiation]], in 3T3-L1 Cells (PMID 34800597)
- phenylacetic acid promotes the reaction [[INS1 protein co-treated with Dexamethasone co-treated with the compound] results in increased fat cell differentiation], in 3T3-L1 Cells (PMID 26972250)
- Pioglitazone promotes the reaction [[Dexamethasone co-treated with the compound co-treated with INS protein] results in increased fat cell differentiation], in 3T3-L1 Cells (PMID 32473317)
- Pioglitazone promotes the reaction [[Dexamethasone co-treated with the compound co-treated with INS protein] results in increased fat cell differentiation], in Skull, Bone Marrow, Stromal Cells, Cell Line (PMID 32473317)
- potassium chromate(VI) inhibits the reaction [[INS1 protein co-treated with Dexamethasone co-treated with the compound] results in increased fat cell differentiation], in 3T3 Cells (PMID 24576443)
- potassium chromate(VI) inhibits the reaction [[INS1 protein co-treated with Dexamethasone co-treated with the compound] results in increased fat cell differentiation], in Fibroblasts, Cells, Cultured (PMID 24576443)
- PPARG protein affects the reaction [[daidzein promotes the reaction [[the compound co-treated with Dexamethasone co-treated with INS protein] results in increased fat cell differentiation]] which results in increased expression of FABP4 mRNA], in 3T3-L1 Cells (PMID 30920877)
- PPARG protein affects the reaction [[daidzein promotes the reaction [[the compound co-treated with Dexamethasone co-treated with INS protein] results in increased fat cell differentiation]] which results in increased expression of PCK1 mRNA], in 3T3-L1 Cells (PMID 30920877)
- PPARG protein affects the reaction [[daidzein promotes the reaction [[the compound co-treated with Dexamethasone co-treated with INS protein] results in increased fat cell differentiation]] which results in increased expression of PLAAT3 mRNA], in 3T3-L1 Cells (PMID 30920877)
- PPARG protein affects the reaction [[Genistein promotes the reaction [[the compound co-treated with Dexamethasone co-treated with INS protein] results in increased fat cell differentiation]] which results in increased expression of FABP4 mRNA], in 3T3-L1 Cells (PMID 30920877)
- PPARG protein affects the reaction [[Genistein promotes the reaction [[the compound co-treated with Dexamethasone co-treated with INS protein] results in increased fat cell differentiation]] which results in increased expression of PCK1 mRNA], in 3T3-L1 Cells (PMID 30920877)
- PPARG protein affects the reaction [[Genistein promotes the reaction [[the compound co-treated with Dexamethasone co-treated with INS protein] results in increased fat cell differentiation]] which results in increased expression of PLAAT3 mRNA], in 3T3-L1 Cells (PMID 30920877)
- PPARG protein affects the reaction [[Rosiglitazone promotes the reaction [[the compound co-treated with Dexamethasone co-treated with INS protein] results in increased fat cell differentiation]] which results in increased expression of FABP4 mRNA], in 3T3-L1 Cells (PMID 30920877)
- PPARG protein affects the reaction [[Rosiglitazone promotes the reaction [[the compound co-treated with Dexamethasone co-treated with INS protein] results in increased fat cell differentiation]] which results in increased expression of PCK1 mRNA], in 3T3-L1 Cells (PMID 30920877)
- PPARG protein affects the reaction [[Rosiglitazone promotes the reaction [[the compound co-treated with Dexamethasone co-treated with INS protein] results in increased fat cell differentiation]] which results in increased expression of PLAAT3 mRNA], in 3T3-L1 Cells (PMID 30920877)
- propargylglycine affects the reaction [[[Dexamethasone co-treated with the compound co-treated with INS1 protein] results in increased fat cell differentiation] which affects the expression of CEBPA mRNA], in 3T3-L1 Cells (PMID 31154084)
- propargylglycine affects the reaction [[[Dexamethasone co-treated with the compound co-treated with INS1 protein] results in increased fat cell differentiation] which affects the expression of DGAT1 mRNA], in 3T3-L1 Cells (PMID 31154084)
- propargylglycine affects the reaction [[[Dexamethasone co-treated with the compound co-treated with INS1 protein] results in increased fat cell differentiation] which affects the expression of FASN mRNA], in 3T3-L1 Cells (PMID 31154084)
- propargylglycine affects the reaction [[[Dexamethasone co-treated with the compound co-treated with INS1 protein] results in increased fat cell differentiation] which affects the expression of IL6 mRNA], in 3T3-L1 Cells (PMID 31154084)
- propargylglycine affects the reaction [[[Dexamethasone co-treated with the compound co-treated with INS1 protein] results in increased fat cell differentiation] which affects the expression of LIPE mRNA], in 3T3-L1 Cells (PMID 31154084)
- propargylglycine affects the reaction [[[Dexamethasone co-treated with the compound co-treated with INS1 protein] results in increased fat cell differentiation] which affects the expression of PNPLA2 mRNA], in 3T3-L1 Cells (PMID 31154084)
- propargylglycine affects the reaction [[[Dexamethasone co-treated with the compound co-treated with INS1 protein] results in increased fat cell differentiation] which affects the expression of PPARG mRNA], in 3T3-L1 Cells (PMID 31154084)
- propargylglycine affects the reaction [[[Dexamethasone co-treated with the compound co-treated with INS1 protein] results in increased fat cell differentiation] which affects the expression of SLC2A4 mRNA], in 3T3-L1 Cells (PMID 31154084)
- propargylglycine inhibits the reaction [[Dexamethasone co-treated with the compound co-treated with INS1 protein] results in increased fat cell differentiation], in 3T3-L1 Cells (PMID 31154084)
- propargylglycine inhibits the reaction [[[Dexamethasone co-treated with the compound co-treated with INS1 protein] results in increased fat cell differentiation] which results in increased abundance of Hydrogen Sulfide], in 3T3-L1 Cells (PMID 31154084)
- propargylglycine inhibits the reaction [[[Dexamethasone co-treated with the compound co-treated with INS1 protein] results in increased fat cell differentiation] which results in increased expression of ADIPOQ mRNA], in 3T3-L1 Cells (PMID 31154084)
- propargylglycine inhibits the reaction [[[Dexamethasone co-treated with the compound co-treated with INS1 protein] results in increased fat cell differentiation] which results in increased expression of PLIN1 mRNA], in 3T3-L1 Cells (PMID 31154084)
- propargylglycine inhibits the reaction [[[Dexamethasone co-treated with the compound co-treated with INS1 protein] results in increased fat cell differentiation] which results in increased lipid biosynthetic process], in 3T3-L1 Cells (PMID 31154084)
- quinoxyfen promotes the reaction [[Dexamethasone co-treated with the compound co-treated with INS protein] results in increased fat cell differentiation], in 3T3-L1 Cells (PMID 32473317)
- Resveratrol inhibits the reaction [[the compound co-treated with Dexamethasone co-treated with INS protein] results in increased fat cell differentiation], in 3T3-L1 Cells (PMID 30920877)
- Resveratrol inhibits the reaction [[Dexamethasone co-treated with the compound co-treated with INS1 protein] results in increased fat cell differentiation], in 3T3-L1 Cells (PMID 25338179)
- Rosiglitazone promotes the reaction [[the compound co-treated with Dexamethasone co-treated with INS protein] results in increased fat cell differentiation], in 3T3-L1 Cells (PMID 30920877)
- [Rosiglitazone promotes the reaction [[the compound co-treated with Dexamethasone co-treated with INS protein] results in increased fat cell differentiation]] which results in increased expression of FABP4 mRNA, in 3T3-L1 Cells (PMID 30920877)
- [Rosiglitazone promotes the reaction [[the compound co-treated with Dexamethasone co-treated with INS protein] results in increased fat cell differentiation]] which results in increased expression of PCK1 mRNA, in 3T3-L1 Cells (PMID 30920877)
- [Rosiglitazone promotes the reaction [[the compound co-treated with Dexamethasone co-treated with INS protein] results in increased fat cell differentiation]] which results in increased expression of PLAAT3 mRNA, in 3T3-L1 Cells (PMID 30920877)
- Rosiglitazone promotes the reaction [[the compound co-treated with INS1 protein co-treated with Dexamethasone] results in increased fat cell differentiation], in 3T3-L1 Cells (PMID 34800597)
- Rosiglitazone promotes the reaction [[Dexamethasone co-treated with the compound co-treated with INS protein] results in increased fat cell differentiation], in 3T3-L1 Cells (PMID 32473317)
- Rosiglitazone promotes the reaction [[Dexamethasone co-treated with the compound co-treated with INS protein] results in increased fat cell differentiation], in Skull, Bone Marrow, Stromal Cells, Cell Line (PMID 32473317)
- Rosiglitazone promotes the reaction [phenylacetic acid promotes the reaction [[INS1 protein co-treated with Dexamethasone co-treated with the compound] results in increased fat cell differentiation]], in 3T3-L1 Cells (PMID 26972250)
- rotenoisin A inhibits the reaction [[INS1 protein co-treated with Dexamethasone co-treated with the compound] results in increased fat cell differentiation], in 3T3-L1 Cells (PMID 30446312)
- sodium sulfide affects the reaction [[[Dexamethasone co-treated with the compound co-treated with INS1 protein] results in increased fat cell differentiation] which affects the expression of FABP4 mRNA], in 3T3-L1 Cells (PMID 31154084)
- sodium sulfide affects the reaction [[[Dexamethasone co-treated with the compound co-treated with INS1 protein] results in increased fat cell differentiation] which affects the expression of FASN mRNA], in 3T3-L1 Cells (PMID 31154084)
- sodium sulfide affects the reaction [[[Dexamethasone co-treated with the compound co-treated with INS1 protein] results in increased fat cell differentiation] which affects the expression of PPARG mRNA], in 3T3-L1 Cells (PMID 31154084)
- sodium sulfide affects the reaction [[[Dexamethasone co-treated with the compound co-treated with INS1 protein] results in increased fat cell differentiation] which affects the expression of SLC2A4 mRNA], in 3T3-L1 Cells (PMID 31154084)
- sodium sulfide promotes the reaction [[[Dexamethasone co-treated with the compound co-treated with INS1 protein] results in increased fat cell differentiation] which results in increased abundance of Hydrogen Sulfide], in 3T3-L1 Cells (PMID 31154084)
- sodium sulfide promotes the reaction [[[Dexamethasone co-treated with the compound co-treated with INS1 protein] results in increased fat cell differentiation] which results in increased expression of ADIPOQ mRNA], in 3T3-L1 Cells (PMID 31154084)
- tebuconazole promotes the reaction [[Dexamethasone co-treated with the compound co-treated with INS protein] results in increased fat cell differentiation], in 3T3-L1 Cells (PMID 32473317)
- tetrabromobisphenol A promotes the reaction [[Dexamethasone co-treated with the compound co-treated with INS protein] results in increased fat cell differentiation], in 3T3-L1 Cells (PMID 32473317)
- tetrabromobisphenol A promotes the reaction [[Dexamethasone co-treated with the compound co-treated with INS protein] results in increased fat cell differentiation], in Skull, Bone Marrow, Stromal Cells, Cell Line (PMID 32473317)
- Tretinoin inhibits the reaction [[Dexamethasone co-treated with the compound co-treated with INS protein] results in increased fat cell differentiation], in 3T3-L1 Cells (PMID 32473317)
- Tretinoin promotes the reaction [[Dexamethasone co-treated with the compound co-treated with INS protein] results in increased fat cell differentiation], in Skull, Bone Marrow, Stromal Cells, Cell Line (PMID 32473317)
- tributyltin promotes the reaction [[Dexamethasone co-treated with the compound co-treated with INS protein] results in increased fat cell differentiation], in Skull, Bone Marrow, Stromal Cells, Cell Line (PMID 32473317)
- triphenyl phosphate promotes the reaction [[Dexamethasone co-treated with the compound co-treated with INS protein] results in increased fat cell differentiation], in 3T3-L1 Cells (PMID 32473317)
- triphenyl phosphate promotes the reaction [[Dexamethasone co-treated with the compound co-treated with INS protein] results in increased fat cell differentiation], in Skull, Bone Marrow, Stromal Cells, Cell Line (PMID 32473317)
- triphenyltin hydroxide promotes the reaction [[Dexamethasone co-treated with the compound co-treated with INS protein] results in increased fat cell differentiation], in Skull, Bone Marrow, Stromal Cells, Cell Line (PMID 32473317)
- Vitamin K 3 inhibits the reaction [[the compound co-treated with Dexamethasone co-treated with INS1 protein] results in increased fat cell differentiation], in 3T3-L1 Cells (PMID 33945810)
- [Vitamin K 3 inhibits the reaction [[the compound co-treated with Dexamethasone co-treated with INS1 protein] results in increased fat cell differentiation]] which results in decreased expression of CEBPA protein, in 3T3-L1 Cells (PMID 33945810)
- [Vitamin K 3 inhibits the reaction [[the compound co-treated with Dexamethasone co-treated with INS1 protein] results in increased fat cell differentiation]] which results in decreased expression of FABP4 protein, in 3T3-L1 Cells (PMID 33945810)
- [Vitamin K 3 inhibits the reaction [[the compound co-treated with Dexamethasone co-treated with INS1 protein] results in increased fat cell differentiation]] which results in decreased expression of FASN protein, in 3T3-L1 Cells (PMID 33945810)
- [Vitamin K 3 inhibits the reaction [[the compound co-treated with Dexamethasone co-treated with INS1 protein] results in increased fat cell differentiation]] which results in decreased expression of PLIN1 protein, in 3T3-L1 Cells (PMID 33945810)
- [Vitamin K 3 inhibits the reaction [[the compound co-treated with Dexamethasone co-treated with INS1 protein] results in increased fat cell differentiation]] which results in decreased expression of PPARG protein, in 3T3-L1 Cells (PMID 33945810)
- [Vitamin K 3 inhibits the reaction [[the compound co-treated with Dexamethasone co-treated with INS1 protein] results in increased fat cell differentiation]] which results in decreased phosphorylation of AKT1 protein, in 3T3-L1 Cells (PMID 33945810)
- [Vitamin K 3 inhibits the reaction [[the compound co-treated with Dexamethasone co-treated with INS1 protein] results in increased fat cell differentiation]] which results in decreased phosphorylation of GSK3B protein, in 3T3-L1 Cells (PMID 33945810)
- [Vitamin K 3 inhibits the reaction [[the compound co-treated with Dexamethasone co-treated with INS1 protein] results in increased fat cell differentiation]] which results in increased abundance of Reactive Oxygen Species, in 3T3-L1 Cells, Adipocytes, Intracellular Space (PMID 33945810)
- [Vitamin K 3 inhibits the reaction [[the compound co-treated with Dexamethasone co-treated with INS1 protein] results in increased fat cell differentiation]] which results in increased abundance of Thiobarbituric Acid Reactive Substances, in 3T3-L1 Cells, Adipocytes (PMID 33945810)
- [Vitamin K 3 inhibits the reaction [[the compound co-treated with Dexamethasone co-treated with INS1 protein] results in increased fat cell differentiation]] which results in increased abundance of Triglycerides, in 3T3-L1 Cells, Adipocytes (PMID 33945810)
- [Vitamin K 3 inhibits the reaction [[the compound co-treated with Dexamethasone co-treated with INS1 protein] results in increased fat cell differentiation]] which results in increased expression of LIPE protein, in 3T3-L1 Cells (PMID 33945810)
- [Vitamin K 3 inhibits the reaction [[the compound co-treated with Dexamethasone co-treated with INS1 protein] results in increased fat cell differentiation]] which results in increased phosphorylation of ACACA protein, in 3T3-L1 Cells (PMID 33945810)
- [Vitamin K 3 inhibits the reaction [[the compound co-treated with Dexamethasone co-treated with INS1 protein] results in increased fat cell differentiation]] which results in increased secretion of Glycerol, in 3T3-L1 Cells, Extracellular Fluid (PMID 33945810)
- [INS protein co-treated with the compound co-treated with Dexamethasone] results in increased fatty acid beta-oxidation, in Myocytes, Cardiac, Cells, Cultured (PMID 26670611)
- [Rosiglitazone co-treated with Dexamethasone co-treated with the compound co-treated with INS1 protein] affects fatty acid transport, in 3T3-L1 Cells (PMID 34323617)
- [[Rosiglitazone co-treated with Dexamethasone co-treated with the compound co-treated with INS1 protein] affects fatty acid transport] which results in increased import of Fatty Acids, in 3T3-L1 Cells (PMID 34323617)
- [triphenyl phosphate co-treated with Dexamethasone co-treated with the compound co-treated with INS1 protein] affects fatty acid transport, in 3T3-L1 Cells (PMID 34323617)
- [[triphenyl phosphate co-treated with Dexamethasone co-treated with the compound co-treated with INS1 protein] affects fatty acid transport] which results in increased import of Fatty Acids, in 3T3-L1 Cells (PMID 34323617)
- [[INS protein co-treated with Dexamethasone co-treated with the compound] results in increased lipid droplet formation] which results in decreased G0 to G1 transition, in 3T3-L1 Cells, Adipocytes (PMID 32023857)
- lactucin inhibits the reaction [[[INS protein co-treated with Dexamethasone co-treated with the compound] results in increased lipid droplet formation] which results in decreased G0 to G1 transition], in 3T3-L1 Cells, Adipocytes (PMID 32023857)
- [lanthanide nitrate affects the reaction [[the compound co-treated with Dexamethasone co-treated with Insulin] affects mitotic cell cycle process]] which results in decreased G0 to G1 transition, in 3T3-L1 Cells (PMID 36065135)
- [lanthanide nitrate affects the reaction [[the compound co-treated with Dexamethasone co-treated with Insulin] affects mitotic cell cycle process]] which results in increased G2/M transition of mitotic cell cycle, in 3T3-L1 Cells (PMID 36065135)
- [INS protein co-treated with the compound co-treated with Dexamethasone] results in decreased glycolytic process, in Myocytes, Cardiac, Cells, Cultured (PMID 26670611)
- 14-deoxy-11,12-didehydroandrographolide inhibits the reaction [[the compound co-treated with Dexamethasone co-treated with INS1 protein] results in increased lipid biosynthetic process], in 3T3-L1 Cells (PMID 30248417)
- [the compound co-treated with Dexamethasone co-treated with INS1 protein] results in increased lipid biosynthetic process, in 3T3-L1 Cells (PMID 27475717, 30248417)
- andrographolide inhibits the reaction [[the compound co-treated with Dexamethasone co-treated with INS1 protein] results in increased lipid biosynthetic process], in 3T3-L1 Cells (PMID 27475717)
- [INS1 protein co-treated with Dexamethasone co-treated with the compound] results in increased lipid biosynthetic process, in 3T3 Cells (PMID 24576443)
- potassium chromate(VI) inhibits the reaction [[INS1 protein co-treated with Dexamethasone co-treated with the compound] results in increased lipid biosynthetic process], in 3T3 Cells (PMID 24576443)
- the compound results in increased lipid catabolic process, in Adipocytes, Cells, Cultured (PMID 27475863)
- 3,3',4,5'-tetrahydroxystilbene inhibits the reaction [the compound results in increased lipid catabolic process], in Adipocytes, Cells, Cultured (PMID 27475863)
- [Dexamethasone co-treated with the compound co-treated with INS1 protein] affects lipid catabolic process, in 3T3-L1 Cells (PMID 34302803)
- [[Dexamethasone co-treated with the compound co-treated with INS1 protein] affects lipid catabolic process] which results in increased abundance of Glycerol, in 3T3-L1 Cells (PMID 34302803)
- [the compound co-treated with Dexamethasone co-treated with INS1 protein] results in increased lipid droplet formation, in 3T3-L1 Cells (PMID 30409764, 31470850, 33945810)
- [the compound co-treated with Dexamethasone co-treated with INS protein co-treated with Indomethacin] results in increased lipid droplet formation, in 3T3-L1 Cells (PMID 30055130)
- [the compound co-treated with Dexamethasone co-treated with INS protein] results in increased lipid droplet formation, in 3T3-L1 Cells (PMID 30920877, 36708982)
- 2-chloro-5-nitrobenzanilide inhibits the reaction [[Dexamethasone co-treated with INS1 protein co-treated with the compound co-treated with perfluorooctanoic acid] results in increased lipid droplet formation], in 3T3-L1 Cells, Fibroblasts (PMID 29094436)
- [2-ethylhexyldiphenylphosphate co-treated with Dexamethasone co-treated with the compound co-treated with INS1 protein] results in increased lipid droplet formation, in 3T3-L1 Cells (PMID 36764644)
- 3,5,6-trichloro-2-pyridinol affects the reaction [[Dexamethasone co-treated with the compound co-treated with INS1 protein] results in increased lipid droplet formation], in 3T3-L1 Cells (PMID 32017950)
- Acrylamide promotes the reaction [[the compound co-treated with Dexamethasone co-treated with INS1 protein] results in increased lipid droplet formation], in 3T3-L1 Cells (PMID 30409764)
- APCDD1 protein promotes the reaction [[INS protein co-treated with Dexamethasone co-treated with the compound] results in increased lipid droplet formation], in 3T3-L1 Cells (PMID 28242765)
- [bisphenol A co-treated with INS1 protein co-treated with the compound co-treated with Dexamethasone] affects lipid droplet formation, in 3T3-L1 Cells (PMID 33203037)
- bisphenol A promotes the reaction [[Dexamethasone co-treated with the compound co-treated with INS1 protein] results in increased lipid droplet formation], in 3T3-L1 Cells (PMID 32220626)
- bisphenol F promotes the reaction [[Dexamethasone co-treated with the compound co-treated with INS1 protein] results in increased lipid droplet formation], in 3T3-L1 Cells (PMID 32220626)
- bisphenol S promotes the reaction [[Dexamethasone co-treated with the compound co-treated with INS1 protein] results in increased lipid droplet formation], in 3T3-L1 Cells (PMID 32220626)
- [BMP7 protein co-treated with INS1 protein co-treated with Triiodothyronine co-treated with the compound co-treated with Dexamethasone co-treated with Indomethacin] results in increased lipid droplet formation, in Mesenchymal Stem Cells, Cell Line (PMID 33091441)
- butylbenzyl phthalate promotes the reaction [[INS protein co-treated with Dexamethasone co-treated with the compound] results in increased lipid droplet formation], in 3T3-L1 Cells (PMID 28595985)

Compound: 1-Methyl-3-isobutylxanthine (MeSH D015056)
